Syringetin (cpd08434) in ModelSEED biochemistry

formula C17H14O8, charge 0, mass 345.0; SMILES COc1cc(-c2oc3cc(O)cc(O)c3c(=O)c2O)cc(OC)c1O; InChIKey UZMAPBJVXOGOFT-UHFFFAOYSA-N

Synonyms: 3',5'-O-Dimethylmyricetin; 3',5'-dimethylmyricetin; 3,5,7,4'-Tetrahydroxy-3',5'-dimethoxyflavone; 5,7-dihydroxy-2-(4-hydroxy-3,5-dimethoxyphenyl)-4-oxo-4H-chromen-3-olate; myricetin 3',5'-dimethyl ether

KEGG C11620; MetaCyc SYRINGETIN; ChEBI 58412

Formed in:
- S-Adenosyl-L-methionine + Laricitrin <=> S-Adenosyl-homocysteine + H+ + Syringetin (rxn04631, EC 2.1.1.149)
- 2 S-Adenosyl-L-methionine + Myricetin <=> 2 S-Adenosyl-homocysteine + H+ + Syringetin (rxn17415, EC 2.1.1.149)
Consumed in:
- S-Adenosyl-L-methionine + Syringetin <=> S-Adenosyl-homocysteine + 2 H+ + 7,3',5'-trimethylmyricetin (rxn44065)
- S-Adenosyl-L-methionine + Syringetin <=> S-Adenosyl-homocysteine + 2 H+ + 3',4',5'-trimethylmyricetin (rxn44990)
- S-Adenosyl-L-methionine + Syringetin <=> S-Adenosyl-homocysteine + 2 H+ + 3,3',5'-trimethylmyricetin (rxn46321)